tRNA-dihydrouridine(20) synthase [NAD(P)(+)]
Rhea reaction RHEA:53340

Enzyme classification: EC 1.3.1.91, tRNA-dihydrouridine(20) synthase [NAD(P)(+)]
Equation: 5,6-dihydrouridine(20) in tRNA + NAD(+) = uridine(20) in tRNA + NADH + H(+)
Left side:
- 5,6-dihydrouridine(20) in tRNA: GENERIC:13534; reactive part 5,6-dihydrouridine 5'-phosphate residue (CHEBI:74443, position 20)
- NAD(+) [NAD(1−)]: CHEBI:57540; formula C21H26N7O14P2, charge -1; SMILES NC(=O)c1ccc[n+]([C@@H]2O[C@H](COP(=O)([O-])OP(=O)([O-])OC[C@H]3O[C@@H](n4cnc5c(N)ncnc54)[C@H](O)[C@@H]3O)[C@@H](O)[C@H]2O)c1
Right side:
- uridine(20) in tRNA: GENERIC:13533; reactive part UMP residue (CHEBI:65315, position 20)
- NADH [NADH(2−)]: CHEBI:57945; formula C21H27N7O14P2, charge -2; SMILES NC(=O)C1=CN([C@@H]2O[C@H](COP(=O)([O-])OP(=O)([O-])OC[C@H]3O[C@@H](n4cnc5c(N)ncnc54)[C@H](O)[C@@H]3O)[C@@H](O)[C@H]2O)C=CC1
- H(+) [hydron]: CHEBI:15378; formula H, charge 1; SMILES [H+]
Reaction SMILES (left to right): *O[C@H]1[C@@H](O)[C@H](N2CCC(=O)NC2=O)O[C@@H]1COP(*)(=O)[O-].NC(=O)C1=CC=C[N+]([C@@H]2O[C@H](COP(=O)([O-])OP(=O)([O-])OC[C@H]3O[C@@H](N4C=NC5=C4N=CN=C5N)[C@H](O)[C@@H]3O)[C@@H](O)[C@H]2O)=C1>>*O[C@H]1[C@@H](O)[C@H](N2C=CC(=O)NC2=O)O[C@@H]1COP(*)(=O)[O-].NC(=O)C1=CN([C@@H]2O[C@H](COP(=O)([O-])OP(=O)([O-])OC[C@H]3O[C@@H](N4C=NC5=C4N=CN=C5N)[C@H](O)[C@@H]3O)[C@@H](O)[C@H]2O)C=CC1.[H+]
Status: approved, chemically balanced.
Gene Ontology function: GO:0017150 tRNA dihydrouridine synthase activity
Cross-references: MetaCyc RXN-12456
Specific form of: a 5,6-dihydrouridine in tRNA + NAD(+) = a uridine in tRNA + NADH + H(+) (RHEA:54452)

Enzymes curated in Swiss-Prot (25 proteins, 25 organisms):
- Saccharomyces cerevisiae (strain ATCC 204508 / S288c) (Baker's yeast): SMM1, tRNA-dihydrouridine(20) synthase [NAD(P)+] (P53720; physiological direction right-to-left; experimental; PMID:12003496)
- Escherichia coli (strain K12): dusA, tRNA-dihydrouridine(20/20a) synthase (P32695; curator inference; PMID:11983710, PMID:22123979)
- Escherichia coli O157:H7: dusA, tRNA-dihydrouridine(20/20a) synthase (Q8X5V6; by sequence model)
- Escherichia coli O6:H1 (strain CFT073 / ATCC 700928 / UPEC): dusA, tRNA-dihydrouridine(20/20a) synthase (Q8FB30; by sequence model)
- Haemophilus ducreyi (strain 35000HP / ATCC 700724): dusA, tRNA-dihydrouridine(20/20a) synthase (Q7VNV2; by sequence model)
- Haemophilus influenzae (strain ATCC 51907 / DSM 11121 / KW20 / Rd): dusA, tRNA-dihydrouridine(20/20a) synthase (P44794; by sequence model)
- Pasteurella multocida (strain Pm70): dusA, tRNA-dihydrouridine(20/20a) synthase (Q9CL29; by sequence model)
- Pseudomonas aeruginosa (strain ATCC 15692 / DSM 22644 / CIP 104116 / JCM 14847 / LMG 12228 / 1C / PRS 101 / PAO1): dusA, tRNA-dihydrouridine(20/20a) synthase (Q9I048; by sequence model)
- Pseudomonas putida (strain ATCC 47054 / DSM 6125 / CFBP 8728 / NCIMB 11950 / KT2440): dusA, tRNA-dihydrouridine(20/20a) synthase (Q88KX0; by sequence model)
- Pseudomonas syringae pv. tomato (strain ATCC BAA-871 / DC3000): dusA, tRNA-dihydrouridine(20/20a) synthase (Q884G7; by sequence model)
- Salmonella typhi: dusA, tRNA-dihydrouridine(20/20a) synthase (Q8Z1T1; by sequence model)
- Salmonella typhimurium (strain LT2 / SGSC1412 / ATCC 700720): dusA, tRNA-dihydrouridine(20/20a) synthase (Q8ZKH4; by sequence model)
- Schizosaccharomyces pombe (strain 972 / ATCC 24843) (Fission yeast): dus2, tRNA-dihydrouridine(20) synthase [NAD(P)+] (O74731; physiological direction right-to-left; curator inference; PMID:34798057)
- Shewanella oneidensis (strain ATCC 700550 / JCM 31522 / CIP 106686 / LMG 19005 / NCIMB 14063 / MR-1): dusA, tRNA-dihydrouridine(20/20a) synthase (Q8EAJ0; by sequence model)
- Shigella flexneri: dusA, tRNA-dihydrouridine(20/20a) synthase (Q7UBC5; by sequence model)
- Synechocystis sp. (strain ATCC 27184 / PCC 6803 / Kazusa): dus2, tRNA-dihydrouridine(20/20a) synthase (P72872; by sequence model)
- Thermus thermophilus (strain ATCC 27634 / DSM 579 / HB8): dus, tRNA-dihydrouridine(20/20a) synthase (Q5SMC7; by sequence model)
- Vibrio cholerae serotype O1 (strain ATCC 39315 / El Tor Inaba N16961): dusA, tRNA-dihydrouridine(20/20a) synthase (Q9KUX9; by sequence model)
- Vibrio parahaemolyticus serotype O3:K6 (strain RIMD 2210633): dusA, tRNA-dihydrouridine(20/20a) synthase (Q87L85; by sequence model)
- Vibrio vulnificus (strain CMCP6): dusA, tRNA-dihydrouridine(20/20a) synthase (Q8CWK7; by sequence model)
- Xanthomonas campestris pv. campestris (strain ATCC 33913 / DSM 3586 / NCPPB 528 / LMG 568 / P 25): dusA, tRNA-dihydrouridine(20/20a) synthase (Q8P3X4; by sequence model)
- Xanthomonas citri pv. citri (strain 306): dusA, tRNA-dihydrouridine(20/20a) synthase (Q8PFF8; by sequence model)
- Xylella fastidiosa (strain 9a5c): dusA, tRNA-dihydrouridine(20/20a) synthase (Q9PGB5; by sequence model)
- Xylella fastidiosa (strain Temecula1 / ATCC 700964): dusA, tRNA-dihydrouridine(20/20a) synthase (Q87AY2; by sequence model)
- Yersinia pestis: dusA, tRNA-dihydrouridine(20/20a) synthase (Q8ZJ14; by sequence model)

Literature: PMID:22123979, PMID:12003496, PMID:19139092, PMID:14970222, PMID:11983710, PMID:15994936
